Reaction: D-aspartate [side 1] = D-aspartate [side 2]
Mass and charge balanced. Transport between compartments.
Compounds:
- D-aspartate (MNXM1364496; chebi:29990), C4H6NO4, charge -1, SMILES [NH3+][C@H](CC(=O)[O-])C(=O)[O-]

The same reaction in each source database:
- ModelSEED: D-Aspartate [outside] = D-Aspartate [inside]
- ModelSEED: D-Aspartate [inside] = D-Aspartate [outside]
- VMH: D-aspartate [cytosol] => D-aspartate [extracellular]
- VMH: D-aspartate [peroxisome] => D-aspartate [cytosol]

Names: D-Aspartic Acid transport reatcion; ASPDt; D-Aspartate transport; transport of d-aspartate (passive); D-Aspartate transport (extracellular to periplasm); ASPDtex

Source identifiers: ModelSEED rxn12404, ModelSEED rxn30250, VMH ASPDTDe, VMH ASPDxt
MetaNetX MNXR198877
